Caption: Expression of genes involved in secondary metabolism in response to OGs and fungal infection. The scheme summarizes the relationships between the shikimate, Trp, Phe, phenylpropanoids, flavonoids, camalexin, indole glucosinolates, and aliphatic glucosinolates biosynthetic pathways and the levels of expression of selected genes in each pathway, portrayed with MapMan software. The number of small squares next to each pathway or portion of pathway indicates how many genes present in the manually compiled list (for details, see ) and assigned to that pathway showed a 2.0-fold or greater change of expression (P ≤ 0.01) in response to OGs (A) at 1 h (left squares) or 3 h (right squares) or B. cinerea infection (B) at 18 h (left squares) or 48 h (right squares). Red squares represent genes showing increased expression, blue squares represent genes showing decreased expression. Color intensity indicates the extent of change, expressed as log2 of the mean ratio between treated and control samples (see scale). Gray dots indicate that none of the genes in the pathway are significantly induced or repressed by the indicated treatment.
Paper: Resistance to Botrytis cinerea Induced in Arabidopsis by Elicitors Is Independent of Salicylic Acid, Ethylene, or Jasmonate Signaling But Requires PHYTOALEXIN DEFICIENT3. Simone Ferrari, et al. Plant Physiol. 2007 May;144(1):367-379. PMC1913806, F4
Pathway figure: Expression of genes involved in secondary metabolism in response to OGs and fungal infection
